Pathway figure: Compound Kushen injection inhibits EMT of gastric cancer cells via the PI3K/AKT pathway
Paper: Compound Kushen injection inhibits EMT of gastric cancer cells via the PI3K/AKT pathway. Luo Li, et al. World J Surg Oncol. 2022;20:161. PMC9121642, F2
Candidate Homo sapiens genes, from OCR of the figure and alias matching: HPSE, MAP2, CAT, PPARG, ESR2, POR, E2F1, ACACA, PLAU, AR, NUF2, JUN, MVP, SREBF1, ACHE, APP, HK2, PLAT, AN, CHUK, MYC, PKIA, MPG, CXCL2, SELE, CTSD, BAX, VEGFA, PCNA, IL18, CYP3A4, MTOR, CXCL10

Caption: The target network diagram of GC and active ingredients of CKI. The green node represents CKI, the yellow node represents active ingredients of CKI, the blue node represents the common target gene of GC and active ingredients of CKI, and the red node represents GC. The AKT1 gene is considered the core regulatory gene and is marked with a red circle
